ssrp1a (ZFIN:ZDB-GENE-031118-9)
Organism: Danio rerio
Type: Gene Ontology causal activity model

Annotated activities:
- ssrp1a acts causally upstream of or within regulation of cell cycle [PMID 23515471]